Relations of Homo sapiens RAD1 in Comparative Toxicogenomics Database, through Pathway Commons
Pathway Commons computed the links between genes from records about chemicals. Many just mean that two genes share a chemical or a treatment in the cited papers.

RAD1 has its expression controlled by CYP3A4 [PMID 33884520]; NOG [PMID 27188386]; TP53 [PMID 36634904].
RAD1 is affected by CGP 52608 [PMID 28238834]; N-acetyl-L-cysteine [PMID 33971260]; Resveratrol [PMID 23557933]; all-trans-retinoic acid [PMID 33167477]; arecoline [PMID 17682004]; butanal [PMID 26079696]; cadmium atom [PMID 21120746]; coumestrol [PMID 19167446]; cylindrospermopsin [PMID 23726867]; dorsomorphin [PMID 27188386]; doxorubicin [PMID 29803840, 36634904]; hydrogen peroxide [PMID 18951874]; kojic acid [PMID 16595896]; ochratoxin A [PMID 29098329]; paracetamol [PMID 33387578, 33971260]; phenylmercury acetate [PMID 26272509, 27188386]; piroxicam [PMID 21858171]; rotenone [PMID 18191903]; valproic acid [PMID 23179753, 25979313].
RAD1 is in a complex with RORA.